One subsystem of iETEC_1333, a genome-scale metabolic model of Escherichia coli ETEC H10407: 41 reactions and 40 genes.

- S-Adenosyl-L-methionine + H+ => S-Adenosylmethioninamine + CO2 in the cytosol. Adenosylmethionine decarboxylase (EC 4.1.1.50), encoded by ETEC_0116.
- 1,5-Diaminopentane + S-Adenosylmethioninamine => 5-Methylthioadenosine + H+ + N-3-aminopropyl-1,5-diaminopentane in the cytosol. Aminopropylcadaverine synthase (EC 2.5.1.16), encoded by ETEC_0117.
- 5-Methylthioadenosine + H2O => 5-Methylthio-D-ribose + Adenine in the cytosol. Methylthioadenosine nucleosidase (EC 3.2.2.9, 3.2.2.16), encoded by ETEC_0155.
- S-Adenosylmethioninamine + Putrescine => 5-Methylthioadenosine + H+ + Spermidine in the cytosol. Spermidine synthase (EC 2.5.1.16), encoded by ETEC_0117.
- ATP + Reduced glutathione + Spermidine => ADP + Glutathionylspermidine + H+ + Phosphate in the cytosol. Glutathionylspermidine synthetase (EC 6.3.1.8, 6.3.1.9), encoded by ETEC_3262.
- Glutathionylspermidine + H2O => Reduced glutathione + Spermidine in the cytosol. Glutathionylspermidine amidase (EC 3.5.1.-, 3.5.1.78), encoded by ETEC_3262.
- Acetyl-CoA + Spermidine => N1-Acetylspermidine + CoA + H+ in the cytosol. Spermidine acetyltransferase (EC 2.3.1.57), encoded by ETEC_1618.
- Acetyl-CoA + Spermidine => CoA + H+ + N8-Acetylspermidine in the cytosol. Spermidine acetyltransferase (N8) (EC 2.6.1.29, 2.3.1.57), encoded by ETEC_1618.
- N2-Acetyl-L-ornithine + H2O => Acetate + Ornithine in the cytosol. Acetylornithine deacetylase (EC 3.5.1.16, 3.5.1.14), encoded by ETEC_4225.
- Carbamoyl phosphate + Ornithine <=> L-Citrulline + H+ + Phosphate in the cytosol. Ornithine carbamoyltransferase (EC 2.1.3.3), encoded by ETEC_4600.
- L-Aspartate + ATP + L-Citrulline => AMP + N(omega)-(L-Arginino)succinate + H+ + Diphosphate in the cytosol. Argininosuccinate synthase (EC 6.3.4.5), encoded by ETEC_3438.
- N(omega)-(L-Arginino)succinate <=> L-Arginine + Fumarate in the cytosol. Argininosuccinate lyase (EC 4.3.2.1), encoded by ETEC_4228.
- L-Arginine + H+ => Agmatine + CO2 in the cytosol. Arginine decarboxylase (EC 4.1.1.19), encoded by ETEC_4425.
- Agmatine + H2O => Putrescine + Urea in the cytosol. Agmatinase (EC 3.5.3.11), encoded by ETEC_3129.
- 2-Oxoglutarate + Putrescine => 4-Aminobutanal + L-Glutamate in the cytosol. Putrescine Transaminase (EC 2.6.1.29, 2.6.1.82), encoded by ETEC_3343.
- 4-Aminobutanal + H2O + NAD+ => 4-Aminobutanoate + 2 H+ + NADH in the cytosol. Aminobutyraldehyde dehydrogenase (EC 1.2.1.19, 1.2.1.3, 1.2.1.-), encoded by ETEC_1515.
- 4-Aminobutanoate + 2-Oxoglutarate => L-Glutamate + Succinic semialdehyde in the cytosol. 4-aminobutyrate transaminase (EC 2.6.1.19), encoded by ETEC_2859 or ETEC_1406.
- Acetyl-CoA + L-Glutamate => N-Acetyl-L-glutamate + CoA + H+ in the cytosol. N-acetylglutamate synthase (EC 2.3.1.1), encoded by ETEC_3005.
- N-Acetyl-L-glutamate + ATP => N-Acetyl-L-glutamyl 5-phosphate + ADP in the cytosol. Acetylglutamate kinase (EC 2.7.2.8), encoded by ETEC_4227.
- N-Acetyl-L-glutamate 5-semialdehyde + NADP+ + Phosphate <=> N-Acetyl-L-glutamyl 5-phosphate + H+ + NADPH in the cytosol. N-acetyl-g-glutamyl-phosphate reductase (EC 1.2.1.38), encoded by ETEC_4226.
- N2-Acetyl-L-ornithine + 2-Oxoglutarate <=> N-Acetyl-L-glutamate 5-semialdehyde + L-Glutamate in the cytosol. Acetylornithine transaminase (EC 2.6.1.11), encoded by ETEC_1780 or ETEC_3610.
- N-Acetyl-L-glutamate 5-semialdehyde + H2O => Acetate + L-Glutamate 5-semialdehyde in the cytosol. N-acetylornithine deacetylase, encoded by ETEC_4225.
- L-Glutamate 5-semialdehyde => 1-Pyrroline-5-carboxylate + H2O + H+ in the cytosol. L-glutamate 5-semialdehyde dehydratase (spontaneous), spontaneous (no gene).
- 1-Pyrroline-5-carboxylate + 2 H2O + NAD+ => L-Glutamate + H+ + NADH in the cytosol. 1-pyrroline-5-carboxylate dehydrogenase (EC 1.5.1.12, 1.2.1.88), encoded by ETEC_1083.
- ATP + L-Glutamate => ADP + L-Glutamate 5-phosphate in the cytosol. Glutamate 5-kinase (EC 2.7.2.11), encoded by ETEC_0265.
- L-Glutamate 5-phosphate + H+ + NADPH => L-Glutamate 5-semialdehyde + NADP+ + Phosphate in the cytosol. Glutamate-5-semialdehyde dehydrogenase (EC 1.2.1.41), encoded by ETEC_0266.
- 2-keto-4-methylthiobutyrate + L-Glutamate => 2-Oxoglutarate + L-Methionine in the cytosol. 2-keto-4-methylthiobutyrate transamination (EC 2.6.1.57, 2.6.1.5), encoded by ETEC_4364.
- 2-Oxoglutarate + N2-Succinyl-L-ornithine => L-Glutamate + N2-Succinyl-L-glutamate 5-semialdehyde in the cytosol. Succinylornithine transaminase (EC 2.6.1.81), encoded by ETEC_1780.
- H2O + NAD+ + N2-Succinyl-L-glutamate 5-semialdehyde => 2 H+ + NADH + N2-Succinyl-L-glutamate in the cytosol. Succinylglutamic semialdehyde dehydrogenase (EC 1.2.1.71), encoded by ETEC_1778.
- H2O + N2-Succinyl-L-glutamate => L-Glutamate + Succinate in the cytosol. Succinylglutamate desuccinylase (EC 3.5.1.96), encoded by ETEC_1776.
- 1-Pyrroline-5-carboxylate + 2 H+ + NADPH => NADP+ + L-Proline in the cytosol. Pyrroline-5-carboxylate reductase (EC 1.5.1.2), encoded by ETEC_0439.
- FAD + L-Proline => 1-Pyrroline-5-carboxylate + FADH2 + H+ in the cytosol. Proline dehydrogenase (EC 1.5.-.-, 1.5.99.8), encoded by ETEC_1083.
- H+ + NADH + Succinic semialdehyde <=> Gamma-hydroxybutyrate + NAD+ in the cytosol. Gamma-hydroxybutyrate dehydrogenase (NADH) (EC 1.1.1.61), encoded by ETEC_4152.
- H2O + NAD+ + Succinic semialdehyde => 2 H+ + NADH + Succinate in the cytosol. Succinate-semialdehyde dehydrogenase (NAD) (EC 1.2.1.16, 1.2.1.24), encoded by ETEC_1595.
- H2O + NADP+ + Succinic semialdehyde => 2 H+ + NADPH + Succinate in the cytosol. Succinate-semialdehyde dehydrogenase (NADP) (EC 1.2.1.79, 1.2.1.16), encoded by ETEC_2858 or ETEC_1595.
- L-Arginine + Succinyl-CoA => CoA + H+ + N2-Succinyl-L-arginine in the cytosol. Arginine succinyltransferase (EC 2.3.1.109), encoded by ETEC_1779.
- 2 H2O + 2 H+ + N2-Succinyl-L-arginine => CO2 + 2 Ammonium + N2-Succinyl-L-ornithine in the cytosol. Succinylarginine dihydrolase (EC 3.5.3.23), encoded by ETEC_1777.
- H+ + Ornithine => CO2 + Putrescine in the cytosol. Ornithine Decarboxylase (EC 4.1.1.17), encoded by ETEC_3155.
- L-Arginine + H+ => Agmatine + CO2 in the periplasm. Arginine decarboxylase (EC 4.1.1.19), encoded by ETEC_3130.
- H2O + L-Prolinylglycine => Glycine + L-Proline in the cytosol. Aminopeptidase (pro-gly), encoded by ETEC_4606 or ETEC_0260 or ETEC_2680 or ETEC_1000.
- 2 ATP + L-Glutamine + H2O + Bicarbonate => 2 ADP + Carbamoyl phosphate + L-Glutamate + 2 H+ + Phosphate in the cytosol. Carbamoyl-phosphate synthase (glutamine-hydrolysing) (EC 6.3.5.5), encoded by ETEC_0032 and ETEC_0033.

Subsystem: Arginine and Proline Metabolism